Pathway figure: Regulatory network hubs are related to neurogenesis
Paper: Neuronal PAS Domain Proteins 1 and 3 Are Master Regulators of Neuropsychiatric Risk Genes. Jacob J. Michaelson, et al. Biol Psychiatry. ;82(3):213-223. PMC6901278, F3
Possible Homo sapiens genes, matched automatically to the figure's text: CDH4, LFNG, PLXNA4, NOTCH1, TBR1, PAFAH1B1, WNT7A, NOTCH2, MIB1, RELN, PTEN, GAD2, SLIT3, ADAM10, APOE, CALB1, FABP7, EGFR, DNER, GLI1, SEMA3A, ID2, WNT7B, NPAS1, NPAS3

Caption: Regulatory network hubs are related to neurogenesis. (A) The most prominent neuronal PAS domain protein (NPAS) 3 network module centered around Notch1/2 and Jag1, implicating the Notch signaling pathway. (B) A distinct NPAS3 network module, centered around reelin. (C) The most significant concentration of neurogenesis-related genes in the NPAS1 network centered around Sema3a and implicated axon guidance as being under the control of NPAS1. coef., coefficient; diff., differential; WT, wild-type.
